Organism: Mus musculus

Components:
- Arid1b (UniProt E9Q6R4)
- Smarce1 (SWI/SNF-related matrix-associated actin-dependent regulator of chromatin subfamily E member 1, UniProt O54941)
- Dpf3 (Zinc finger protein DPF3, UniProt P58269)
- Actb (Actin, cytoplasmic 1, UniProt P60710)
- Smarcc1 (SWI/SNF complex subunit SMARCC1, UniProt P97496)
- Smarca4 (SWI/SNF-related matrix-associated actin-dependent regulator of chromatin subfamily A member 4, UniProt Q3TKT4)
- Smarcd1 (SWI/SNF-related matrix-associated actin-dependent regulator of chromatin subfamily D member 1, UniProt Q61466)
- Smarcd3 (SWI/SNF-related matrix-associated actin-dependent regulator of chromatin subfamily D member 3, UniProt Q6P9Z1)
- Smarcc2 (SWI/SNF complex subunit SMARCC2, UniProt Q6PDG5)
- Smarcd2 (SWI/SNF-related matrix-associated actin-dependent regulator of chromatin subfamily D member 2, UniProt Q99JR8)
- Smarcb1 (SWI/SNF-related matrix-associated actin-dependent regulator of chromatin subfamily B member 1, UniProt Q9Z0H3)
- Actl6a (Actin-like protein 6A, UniProt Q9Z2N8)

EC: 3.6.4
Evidence: biological system reconstruction evidence based on inference from background scientific knowledge used in manual assertion (ECO:0005547)
References: PMID 11790558, PMID 18809673, PMID 23644491, PMID 11073988, PMID 9843504, PMID 28408647, PMID 10884406, PMID 9845365, PMID 12620226, PMID 28695822

Complex: Muscle cell-specific SWI/SNF ATP-dependent chromatin remodeling complex, ACTL6A-ARID1B-SMARCA4 variant
Complex Portal accession: CPX-1243
Also called: muscle cell-specific SWI/SNF ATP-dependent chromatin remodelling complex; muscle cell-specific mammalian SWI/SNF complex; muscle cell-specific SWI/SNF ATP-dependent chromatin remodeling complex; muscle cell-specific BAF ATP-dependent chromatin remodelling complex; muscle cell-specific SWI/SNF complex; muscle cell-specific SWItch/Sucrose Non-Fermentable complex; muscle cell-specific BAF complex; muscle cell-specific BRG1-associated factors complex; muscle cell-specific BRM-associated factors complex; muscle cell-specific mSWI/SNF complex

An ATP-dependent chromatin remodeling complex which is recruited to promoters and enhancers of target genes in muscle cells and alters chromatin structure. The precise process is undefined but the complex appears to reduce the superhelicity of the promoter region DNA around nucleosomes and may produce short DNA loops that are detached from the the nucleosomes, enabling access to the promoter region for a range of transcription factors and the pre-initiation complex (PIC). The complex also plays a role in double-strand break and nucleotide excision repair mechanisms and in the decatenation of newly replicated sister chromatids, a requirement for proper chromosome segregation during mitosis. Also targeted to chromatin by phosphatidylinositol-4,5-bisphosphate which promotes the complex binding to actin filaments. The complex additionally interacts with a range of nuclear receptors and the vitamin D receptor (Vdr, P48281) via Smarcd subunits. SWI/SNF complexes containing DPF3 are specific to muscle cells where they play an essential role in the development of heart and skeletal muscle cells. Also found in brown adipocytes where they regulate gene-expression of brown fat-selective genes. Acts as transcriptional repressor of neuronal genes in non-neuronal cells by interacting with the REST repressor complex and histone deacetylases (HDACs). In this variant of the complex transcriptional activation is probably driven by the presence of the Arid1b subunit. Removes Polycomb repressive complex 1 and 2 (PRC1 & PRC2) resulting in promoter activation via deubiquitination of H2AK119 and demethylation of H3K27. Activates, among others, transcription of oestrogen-responsive genes, glucocorticoid receptor-dependent genes and genes activating the Notch-signalling pathway. The SWI/SNF complexes have been reported as consisting of 8 to 14 subunits. It is likely that the two ATPases, Smarca2/Brm (CPX-1242) and Smarca4/Brg1 (this complex) do not co-occur in the same complex. Smarcd1 (Baf60a) and Smarcd2 (Baf60b) also may not co-occur. The following proteins may be associated with SWI/SNF (BAF) complex variants, with one or more from each family present in any given complex: Dpf2/Baf45d (Q61103), Brd9 (Q3UQU0), Ss18 (Q62280), Bcl11a (Q9QYE3), Bcl11b (Q99PV8), Bcl7a (Q9CXE2), Bcl7b (Q921K9), Bcl7c (O08664). Mutations in several subunits affect tissue and developmental processes such as nervous system and cardiac development and maintenance of pluripotency resulting in tumorigenesis or the development of intellectual disorders.

Properties: MW approximately 2 MDa. May contain 2 instances of each subunit as calculated total MW for all subunits is approximately 1 MDa. While the complex is recruited to chromatin by lineage-specific transcription factors it also binds directly to the DNA via several of its subunits, such as Arid1b, Smarcb1 and Smarce1. Smarce1 also has DNA binding-bending activity. Dpf3 specifically binds acetylated histones 3 and 4: H3K14ac, H3K9ac, H4K5ac, H4K8ac, H4K12ac and H4K16ac.

Gene Ontology: regulation of G1/S transition of mitotic cell cycle (GO:2000045); positive regulation of double-strand break repair (GO:2000781); regulation of nucleotide-excision repair (GO:2000819); SWI/SNF complex (GO:0016514); chromatin remodeling (GO:0006338); double-stranded DNA binding (GO:0003690); ATPase activity (GO:0016887); chromatin (GO:0000785); regulation of mitotic metaphase/anaphase transition (GO:0030071); ATP binding (GO:0005524); DNA binding, bending (GO:0008301); phosphatidylinositol-4,5-bisphosphate binding (GO:0005546); positive regulation of cell differentiation (GO:0045597); regulation of transcription from RNA polymerase II promoter (GO:0006357); regulation of G0 to G1 transition (GO:0070316); positive regulation of myoblast differentiation (GO:0045663); ATPase-dependent chromatin remodeler activity (GO:0140658)